FLCN pathway
Impact of Genetics on the Diagnosis and Treatment of Renal Cancer. Eric A. Singer, et al. Curr Urol Rep. ;12(1):47-55. PMC3164770, F5

The FLCN pathway. A) FLCN is the gene for the Birt-Hogg-Dubé (BHD) syndrome. Patients affected with BHD are characterized by germline mutation of the FLCN gene. The FLCN/FNIP1/FNIP2 complex binds AMPK and FLCN is phosphorylated by a rapamycin-sensitive kinase (i.e., mTORC1). B) When FLCN is deficient, AKT, mTORC1 and mTORC2 are activated. From Hasumi, et al. with permission ().

Text mining of the figure suggests these Homo sapiens genes: FLCN, PIR, PTEN, TSC2, BAD, TSC1, FNIP1, FNIP2
